Reaction: D-glucuronate + Alcohol = an alpha-D-glucuronoside + H2O
Not balanced or not checked.
Compounds:
- D-glucuronate (MNXM1105765; chebi:58720), C6H9O7, charge -1, SMILES O=C([O-])[C@H]1OC(O)[C@H](O)[C@@H](O)[C@@H]1O
- Alcohol (MNXM730842; keggC:C00069), H4O*, charge 0, SMILES [H]O[*]([H])([H])[H]
- an alpha-D-glucuronoside (MNXM740661; chebi:58899), C6H8O7*, charge -1, SMILES [*]O[C@H]1O[C@H](C(=O)[O-])[C@@H](O)[C@H](O)[C@H]1O
- H2O (WATER; mnx:WATER), H2O, charge 0, SMILES [H]O[H]

The same reaction in each source database:
- KEGG: alpha-D-Glucuronoside + H2O <=> Alcohol + D-Glucuronate

Names: alpha-D-glucosiduronate glucuronohydrolase; alpha-glucuronidase
EC numbers: 3.2.1.139 (alpha-glucuronidase)
Source identifiers: KEGG R01480
MetaNetX MNXR147338
